BioModels MODEL9810152478: Maleckar2008_AtrialMyocyte

Publication: PMID 19186188

This a model from the article:
Mathematical simulations of ligand-gated and cell-type specific effects on the action potential of human atrium.
Maleckar MM, Greenstein JL, Trayanova NA, Giles WR. Prog Biophys Mol Biol. 2008; 98(2-3):161-70 19186188 ,
Abstract:
In the mammalian heart, myocytes and fibroblasts can communicate via gap junction, or connexin-mediated current flow. Some of the effects of this electroto nic coupling on the action potential waveform of the human ventricular myocyte have been analyzed in detail. The present study employs a recently developed mathematical model of the human atrial myocyte to investigate the consequences of this heterogeneous cell-cell interaction on the action potential of the human atrium. Two independent physiological processes which alter the physiology of the human atrium have been studied. i) The effects of the autonomic tra nsmitter acetylcholine on the atrial action potential have been investigated by inclusion of a time-independent, acetylcholine-activated K(+) current in th is mathematical model of the atrial myocyte. ii) A non-selective cation current which is activated by natriuretic peptides has been incorporated into a pre viously published mathematical model of the cardiac fibroblast. These results identify subtle effects of acetylcholine, which arise from the nonlinear inte ractions between ionic currents in the human atrial myocyte. They also illustrate marked alterations in the action potential waveform arising from fibrobla st-myocyte source-sink principles when the natriuretic peptide-mediated cation conductance is activated. Additional calculations also illustrate the effect s of simultaneous activation of both of these cell-type specific conductances within the atrial myocardium. This study provides a basis for beginning to as sess the utility of mathematical modeling in understanding detailed cell-cell interactions within the complex paracrine environment of the human atrial myo cardium.
This model was taken from the CellML repository and automatically converted to SBML.
The original model was: Maleckar MM, Greenstein JL, Trayanova NA, Giles WR. (2009) - version01
The original CellML model was created by:
Fink, Martin,
The University of Oxford
Department of Physiology, Anatomy & Genetics


Rules and equations
- d(V_membrane)/dt = (-I) * 1000
- d(m)/dt = (m_infinity - m) / tau_m
- d(h1)/dt = (h_infinity - h1) / tau_h1
- d(h2)/dt = (h_infinity - h2) / tau_h2
- d(d_L)/dt = (d_L_infinity - d_L) / tau_d_L
- d(f_L1)/dt = (f_L_infinity - f_L1) / tau_f_L1
- d(f_L2)/dt = (f_L_infinity - f_L2) / tau_f_L2
- d(r)/dt = (r_infinity - r) / tau_r
- d(s)/dt = (s_infinity - s) / tau_s
- d(a_ur)/dt = (a_ur_infinity - a_ur) / tau_a_ur
- d(i_ur)/dt = (i_ur_infinity - i_ur) / tau_i_ur
- d(n)/dt = (n_infinity - n) / tau_n
- d(pa)/dt = (p_a_infinity - pa) / tau_pa
- d(K_i)/dt = (-(i_t + i_Kur + i_K1 + i_Ks + i_Kr - 2 * i_NaK + i_Stim * Cm)) / (Vol_i * F)
- d(Na_i)/dt = (-(i_Na + i_B_Na + 3 * i_NaCa + 3 * i_NaK + phi_Na_en)) / (Vol_i * F)
- d(Ca_i)/dt = (-(i_B_Ca + i_CaP + i_up - (i_di + i_rel + 2 * i_NaCa))) / (2 * Vol_i * F) - 1 * J_O
- d(Ca_d)/dt = (-(i_Ca_L + i_di)) / (2 * Vol_d * F)
- d(O_C)/dt = J_O_C
- d(O_TC)/dt = J_O_TC
- d(O_TMgC)/dt = J_O_TMgC
- d(O_TMgMg)/dt = J_O_TMgMg
- d(O)/dt = J_O
- d(Ca_c)/dt = (Ca_b - Ca_c) / tau_Ca + (i_Ca_L + i_B_Ca + i_CaP - 2 * i_NaCa) / (2 * Vol_c * F)
- d(K_c)/dt = (K_b - K_c) / tau_K + (i_t + i_Kur + i_K1 + i_Ks + i_Kr - 2 * i_NaK) / (Vol_c * F)
- d(Na_c)/dt = (Na_b - Na_c) / tau_Na + (i_Na + i_B_Na + 3 * i_NaCa + 3 * i_NaK + phi_Na_en) / (Vol_c * F)
- d(F1)/dt = r_recov * (1 - F1 - F2) - r_act * F1
- d(F2)/dt = r_act * F1 - r_inact * F2
- d(O_Calse)/dt = J_O_Calse
- d(Ca_up)/dt = (i_up - i_tr) / (2 * Vol_up * F)
- d(Ca_rel)/dt = (i_tr - i_rel) / (2 * Vol_rel * F) - 31 * J_O_Calse
- past = floor(time / stim_period) * stim_period
- i_Stim = {stim_amplitude if time - past >= stim_offset and time - past <= stim_offset + stim_duration; otherwise 0}
- I = (i_Na + i_Ca_L + i_t + i_Kur + i_K1 + i_Kr + i_Ks + i_B_Na + i_B_Ca + i_NaK + i_CaP + i_NaCa + i_KACh) / Cm + i_Stim
- Q_tot = 0.05 * V_membrane
- i_Na = P_Na * m * m * m * (0.9 * h1 + 0.1 * h2) * Na_c * V_membrane * F * F / (R * T) * (exp((V_membrane - E_Na) * F / (R * T)) - 1) / (exp(V_membrane * F / (R * T)) - 1)
- E_Na = R * T / F * ln(Na_c / Na_i)
- m_factor = (V_sodium_current_m_gate + 25.57) / 28.8
- m_infinity = 1 / (1 + exp((V_sodium_current_m_gate + 27.12) / (-8.21)))
- tau_m = 4.2e-05 * exp((-m_factor) * m_factor) + 2.4e-05
- h_infinity = 1 / (1 + exp((V_sodium_current_h1_gate + 63.6) / 5.3))
- h_factor = 1 / (1 + exp((V_sodium_current_h1_gate + 35.1) / 3.2))
- tau_h1 = 0.03 * h_factor + 0.0003
- tau_h2 = 0.12 * h_factor + 0.003
- i_Ca_L = g_Ca_L * d_L * (f_Ca * f_L1 + (1 - f_Ca) * f_L2) * (V_membrane - E_Ca_app)
- f_Ca = Ca_d / (Ca_d + k_Ca)
- d_L_infinity = 1 / (1 + exp((V_L_type_Ca_channel_d_L_gate + 9) / (-5.8)))
- d_L_factor = (V_L_type_Ca_channel_d_L_gate + 35) / 30
- tau_d_L = 0.0027 * exp((-d_L_factor) * d_L_factor) + 0.002
- f_L_infinity = 1 / (1 + exp((V_L_type_Ca_channel_f_L1_gate + 27.4) / 7.1))
- f_L_factor = V_L_type_Ca_channel_f_L1_gate + 40
- tau_f_L1 = 0.161 * exp((-f_L_factor) * f_L_factor / 14.4 / 14.4) + 0.01
- tau_f_L2 = 1.3323 * exp((-f_L_factor) * f_L_factor / 14.2 / 14.2) + 0.0626
- i_t = g_t * r * s * (V_membrane - E_K)
- E_K = R * T / F * ln(K_c / K_i)
- r_infinity = 1 / (1 + exp((V_Ca_independent_transient_outward_K_current_r_gate - 1) / (-11)))
- tau_r = 0.0035 * exp((-V_Ca_independent_transient_outward_K_current_r_gate) * V_Ca_independent_transient_outward_K_current_r_gate / 30 / 30) + 0.0015
- s_infinity = 1 / (1 + exp((V_Ca_independent_transient_outward_K_current_s_gate + 40.5) / 11.5))
- s_factor = (V_Ca_independent_transient_outward_K_current_s_gate + 52.45) / 15.8827
- tau_s = 0.025635 * exp((-s_factor) * s_factor) + 0.01414
- i_Kur = g_kur * a_ur * i_ur * (V_membrane - E_K)
- a_ur_infinity = 1 / (1 + exp((-(V_ultra_rapid_K_current_aur_gate + 6)) / 8.6))
- tau_a_ur = 0.009 / (1 + exp((V_ultra_rapid_K_current_aur_gate + 5) / 12)) + 0.0005
- i_ur_infinity = 1 / (1 + exp((V_ultra_rapid_K_current_iur_gate + 7.5) / 10))
- tau_i_ur = 0.59 / (1 + exp((V_ultra_rapid_K_current_iur_gate + 60) / 10)) + 3.05
- i_K1 = g_K1 * (K_c / 1)^0.4457 * (V_membrane - E_K) / (1 + exp(1.5 * (V_membrane - E_K + 3.6) * F / (R * T)))
- i_Ks = g_Ks * n * (V_membrane - E_K)
- i_Kr = g_Kr * pa * pip * (V_membrane - E_K)
- n_infinity = 1 / (1 + exp((V_delayed_rectifier_K_currents_n_gate - 19.9) / (-12.7)))
- n_factor = (V_delayed_rectifier_K_currents_n_gate - 20) / 20
- tau_n = 0.7 + 0.4 * exp((-n_factor) * n_factor)
- p_a_infinity = 1 / (1 + exp((V_delayed_rectifier_K_currents_pa_gate + 15) / (-6)))
- pa_factor = (V_delayed_rectifier_K_currents_pa_gate + 20.1376) / 22.1996
- tau_pa = 0.03118 + 0.21718 * exp((-pa_factor) * pa_factor)
- pip = 1 / (1 + exp((V_delayed_rectifier_K_currents_pi_gate + 55) / 24))
- i_B_Na = g_B_Na * (V_membrane - E_Na)
- i_B_Ca = g_B_Ca * (V_membrane - E_Ca)
- E_Ca = R * T / (2 * F) * ln(Ca_c / Ca_i)
- pow_Na_i_15 = Na_i^1.5
- i_NaK = i_NaK_max * K_c / (K_c + K_NaK_K) * pow_Na_i_15 / (pow_Na_i_15 + pow_K_NaK_Na_15) * (V_membrane + 150) / (V_membrane + 200)
- i_CaP = i_CaP_max * Ca_i / (Ca_i + k_CaP)
- i_NaCa = K_NaCa * (Na_i * Na_i * Na_i * Ca_c * exp(F * V_membrane * gamma_Na / (R * T)) - Na_c * Na_c * Na_c * Ca_i * exp((gamma_Na - 1) * V_membrane * F / (R * T))) / (1 + d_NaCa * (Na_c * Na_c * Na_c * Ca_i + Na_i * Na_i * Na_i * Ca_c))
- i_KACh = 10 / (1 + 9.13652 * 1^0.477811 / ACh^0.477811) * (0.0517 + 0.4516 / (1 + exp((V_membrane + 59.53) / 17.18))) * (V_membrane - E_K) * Cm
- i_di = (Ca_d - Ca_i) * 2 * Vol_d * F / tau_di
- J_O_C = 200000 * Ca_i * (1 - O_C) - 476 * O_C
- J_O_TC = 78400 * Ca_i * (1 - O_TC) - 392 * O_TC
- J_O_TMgC = 200000 * Ca_i * (1 - O_TMgC - O_TMgMg) - 6.6 * O_TMgC
- J_O_TMgMg = 2000 * Mg_i * (1 - O_TMgC - O_TMgMg) - 666 * O_TMgMg
- J_O = 0.08 * J_O_TC + 0.16 * J_O_TMgC + 0.045 * J_O_C
- r_Ca_d_term = Ca_d / (Ca_d + k_rel_d)
- r_Ca_i_term = Ca_i / (Ca_i + k_rel_i)
- r_Ca_d_factor = r_Ca_d_term * r_Ca_d_term * r_Ca_d_term * r_Ca_d_term
- r_Ca_i_factor = r_Ca_i_term * r_Ca_i_term * r_Ca_i_term * r_Ca_i_term
- r_act = 203.8 * (r_Ca_i_factor + r_Ca_d_factor)
- r_inact = 33.96 + 339.6 * r_Ca_i_factor
- i_rel_f2 = F2 / (F2 + 0.25)
- i_rel_factor = i_rel_f2 * i_rel_f2
- i_rel = alpha_rel * i_rel_factor * (Ca_rel - Ca_i)
- i_up = I_up_max * (Ca_i / k_cyca - k_xcs * k_xcs * Ca_up / k_srca) / ((Ca_i + k_cyca) / k_cyca + k_xcs * (Ca_up + k_srca) / k_srca)
- i_tr = (Ca_up - Ca_rel) * 2 * Vol_rel * F / tau_tr
- J_O_Calse = 480 * Ca_rel * (1 - O_Calse) - 400 * O_Calse

Parameters
V_membrane (V) = -74.032 millivolt; R = 8314 millijoule per mole kelvin; T = 306.15 kelvin; F = 96487 coulomb per mole; Cm = 50 nanoF; stim_offset = 0 second; stim_period = 1 second; stim_duration = 0.006 second; stim_amplitude = -15 pA per nF; P_Na = 0.0018 nanolitre per second; m = 0.003289; V_sodium_current_m_gate (V) millivolt
time_sodium_current_m_gate (time) second; h1 = 0.877202; V_sodium_current_h1_gate (V) millivolt; time_sodium_current_h1_gate (time) second; h2 = 0.873881; V_sodium_current_h2_gate (V) millivolt; time_sodium_current_h2_gate (time) second; g_Ca_L = 6.75 nanoS; E_Ca_app = 60 millivolt; k_Ca = 0.025 millimolar; d_L = 1.4e-05; V_L_type_Ca_channel_d_L_gate (V) millivolt
time_L_type_Ca_channel_d_L_gate (time) second; f_L1 = 0.998597; V_L_type_Ca_channel_f_L1_gate (V) millivolt; time_L_type_Ca_channel_f_L1_gate (time) second; f_L2 = 0.998586; V_L_type_Ca_channel_f_L2_gate (V) millivolt; time_L_type_Ca_channel_f_L2_gate (time) second; g_t = 8.25 nanoS; r = 0.001089; V_Ca_independent_transient_outward_K_current_r_gate (V) millivolt; time_Ca_independent_transient_outward_K_current_r_gate (time) second; s = 0.948597
V_Ca_independent_transient_outward_K_current_s_gate (V) millivolt; time_Ca_independent_transient_outward_K_current_s_gate (time) second; g_kur = 2.25 nanoS; a_ur = 0.000367; V_ultra_rapid_K_current_aur_gate (V) millivolt; time_ultra_rapid_K_current_aur_gate (time) second; i_ur = 0.96729; V_ultra_rapid_K_current_iur_gate (V) millivolt; time_ultra_rapid_K_current_iur_gate (time) second; g_K1 = 3.1 nanoS; g_Ks = 1 nanoS; g_Kr = 0.5 nanoS
n = 0.004374; V_delayed_rectifier_K_currents_n_gate (V) millivolt; time_delayed_rectifier_K_currents_n_gate (time) second; pa = 5.3e-05; V_delayed_rectifier_K_currents_pa_gate (V) millivolt; time_delayed_rectifier_K_currents_pa_gate (time) second; V_delayed_rectifier_K_currents_pi_gate (V) millivolt; time_delayed_rectifier_K_currents_pi_gate (time) second; g_B_Na = 0.060599 nanoS; g_B_Ca = 0.078681 nanoS; K_NaK_K = 1 millimolar; i_NaK_max = 68.55 picoA
pow_K_NaK_Na_15 = 36.4829; i_CaP_max = 4 picoA; k_CaP = 0.0002 millimolar; K_NaCa = 0.0374842 picoA per millimolar 4; d_NaCa = 0.0003 per millimolar 4; gamma_Na = 0.45; ACh = 1e-24 millimolar; Na_i = 8.51677 millimolar; Ca_i = 6.5e-05 millimolar; K_i = 129.486 millimolar; Ca_d = 7.1e-05 millimolar; phi_Na_en = 0 picoA
Vol_i = 0.005884 nanolitre; Vol_d = 0.00011768 nanolitre; tau_di = 0.01 second; O_C = 0.026766; O_TC = 0.012922; O_TMgC = 0.190369; O_TMgMg = 0.714463; O = 1.38222; Mg_i = 2.5 millimolar; Na_c = 130.022 millimolar; Ca_c = 1.81577 millimolar; K_c = 5.56022 millimolar
Vol_c = 0.000800224 nanolitre; tau_Na = 14.3 second; tau_K = 10 second; tau_Ca = 24.7 second; Na_b = 130 millimolar; Ca_b = 1.8 millimolar; K_b = 5.4 millimolar; I_up_max = 2800 picoA; k_cyca = 0.0003 millimolar; k_srca = 0.5 millimolar; k_xcs = 0.4; alpha_rel = 200000 picoA per millimolar
Ca_rel = 0.632613 millimolar; Ca_up = 0.649195 millimolar; Vol_up = 0.0003969 nanolitre; Vol_rel = 4.41e-05 nanolitre; r_recov = 0.815 per second; O_Calse = 0.431547; F1 = 0.470055; F2 = 0.002814; tau_tr = 0.01 second; k_rel_i = 0.0003 millimolar; k_rel_d = 0.003 millimolar